Pathway figure: Inter-Kingdom Signaling of Stress Hormones: Sensing, Transport and Modulation of Bacterial Physiology
Paper: Inter-Kingdom Signaling of Stress Hormones: Sensing, Transport and Modulation of Bacterial Physiology. Amine Mohamed Boukerb, et al. Front Microbiol. 2021;12:690942. PMC8526972, F2
Candidate Mus musculus genes, from OCR of the figure and alias matching: ac, gs, Gs

Caption: Activating pathways of adrenergic sensors. Catecholamines activate various cellular signal transduction by binding to α 1-, α 2-, and β-adrenoreceptors (yellow). The α1-receptor is coupled with Gq protein, allowing activation of kinase protein C (PKC) and increase of intracellular concentration of Ca2+, through the triphosphate inositol (IP3)/diacylglycerol (DAG) pathway. Activation of this pathway results from the cleavage of phosphatidylinositol-4,5-bisphosphate (PIP2) in IP3 and DAG thanks to phospholipase C (PLC). α-2 and β-receptors are coupled to Gi and Gs, respectively. In both cases, cAMP (cyclic adenosine monophosphate) is increased or decreased depending on the stimulation (Gs) or inhibition (Gi) of adenylate cyclase (AC), leading to the activation of kinase protein A (PKA). Adapted from .
